Pathway: S-adenosylmethioninamine biosynthesis
Organism: Desulfitobacterium hafniense (strain Y51)

Class: Amine and polyamine biosynthesis

Sub-pathway: S-adenosylmethioninamine from S-adenosyl-L-methionine
Step 1 of 1: S-adenosylmethionine decarboxylase proenzyme, gene speD (DSY4124), UniProt Q24PX9, EC 4.1.1.50
  S-adenosyl-L-methionine + H(+) = S-adenosyl 3-(methylsulfanyl)propylamine + CO2 [RHEA:15981]
  Cofactors: pyruvate
  Evidence for the pathway: by sequence model
